Pathway: osmoregulated periplasmic glucan (OPG) biosynthesis
Organism: Rhodopseudomonas palustris (strain TIE-1)

Class: Glycan metabolism

Member: Glucans biosynthesis glucosyltransferase H, gene opgH (Rpal_3221), UniProt B3Q6L4, EC 2.4.1.-
  Location: Cell inner membrane; Multi-pass membrane protein
  Function: Involved in the biosynthesis of osmoregulated periplasmic glucans (OPGs).
  Evidence for the pathway: by sequence model
